Pathway: pyridoxal 5'-phosphate biosynthesis
Organism: Actinobacillus pleuropneumoniae serotype 3 (strain JL03)

Class: Cofactor biosynthesis

Member: Pyridoxal 5'-phosphate synthase subunit PdxS, gene pdxS (APJL_0565), UniProt B0BUD0, EC 4.3.3.6
  aldehydo-D-ribose 5-phosphate + D-glyceraldehyde 3-phosphate + L-glutamine = pyridoxal 5'-phosphate + L-glutamate + phosphate + 3 H2O + H(+) [RHEA:31507]
  Function: Catalyzes the formation of pyridoxal 5'-phosphate from ribose 5-phosphate (RBP), glyceraldehyde 3-phosphate (G3P) and ammonia. The ammonia is provided by the PdxT subunit. Can also use ribulose 5-phosphate and dihydroxyacetone phosphate as substrates, resulting from enzyme-catalyzed isomerization of RBP and G3P, respectively.
  Evidence for the pathway: by sequence model
Member: Pyridoxal 5'-phosphate synthase subunit PdxT, gene pdxT (APJL_0566), UniProt B0BUD1, EC 4.3.3.6, 3.5.1.2
  aldehydo-D-ribose 5-phosphate + D-glyceraldehyde 3-phosphate + L-glutamine = pyridoxal 5'-phosphate + L-glutamate + phosphate + 3 H2O + H(+) [RHEA:31507]
  L-glutamine + H2O = L-glutamate + NH4(+) [RHEA:15889]
  Function: Catalyzes the hydrolysis of glutamine to glutamate and ammonia as part of the biosynthesis of pyridoxal 5'-phosphate. The resulting ammonia molecule is channeled to the active site of PdxS.
  Evidence for the pathway: by sequence model
